# trehalose synthase
KEGG ortholog K13057
Symbol: treT
EC: 2.4.1.245

Reactions catalysed
ADP-glucose + D-Glucose <=> alpha,alpha-Trehalose + ADP (R08946)
NDP-glucose + D-Glucose <=> alpha,alpha-Trehalose + NDP (R10525)
UDP-glucose + D-Glucose <=> alpha,alpha-Trehalose + UDP (R11306)

Pathways
Starch and sucrose metabolism (map00500)
Metabolic pathways (map01100)

Functional classification
Enzymes > 2. Transferases > 2.4  Glycosyltransferases > 2.4.1  Hexosyltransferases > 2.4.1.245  alpha,alpha-trehalose synthase

Cross-references
COG: COG0438
CAZy: GT4

References
Ryu SI et al. A novel trehalose-synthesizing glycosyltransferase from Pyrococcus horikoshii: molecular cloning and characterization. Biochem Biophys Res Commun 329:429-36 (2005) doi:10.1016/j.bbrc.2005.01.149
